Pathway: L-proline biosynthesis
Organism: Xylella fastidiosa (strain Temecula1 / ATCC 700964)

Class: Amino-acid biosynthesis

Sub-pathway: L-glutamate 5-semialdehyde from L-glutamate
Step 1 of 2: Glutamate 5-kinase, gene proB (PD_0296), UniProt Q87EL0, EC 2.7.2.11
  L-glutamate + ATP = L-glutamyl 5-phosphate + ADP [RHEA:14877]
  Location: Cytoplasm
  Evidence for the pathway: by sequence model
Step 2 of 2: Gamma-glutamyl phosphate reductase, gene proA (PD_0297), UniProt Q87EK9, EC 1.2.1.41
  L-glutamate 5-semialdehyde + phosphate + NADP(+) = L-glutamyl 5-phosphate + NADPH + H(+) [RHEA:19541]
  Location: Cytoplasm
  Function: Catalyzes the NADPH-dependent reduction of L-glutamate 5-phosphate into L-glutamate 5-semialdehyde and phosphate. The product spontaneously undergoes cyclization to form 1-pyrroline-5-carboxylate.
  Evidence for the pathway: by sequence model
